Organism: Homo sapiens
Cofactors: 2 Zinc (II) ion
EC: 3.4.11.2
Copies in the complex: 2

Reactions catalysed:
Cysteinylglycine + Water => L-Cysteine + Glycine
Methyl-S-Cysteinylglycine + Water => Methyl-S-cystein + Glycine

Function:
Broad specificity aminopeptidase. Plays a role in the final digestion of peptides generated from hydrolysis of proteins by gastric and pancreatic proteases. May play a critical role in the pathogenesis of cholesterol gallstone disease. May be involved in the metabolism of regulatory peptides of diverse cell types, responsible for the processing of peptide hormones, such as angiotensin III and IV, neuropeptides, and chemokines. Found to cleave antigen peptides bound to major histocompatibility complex class II molecules of presenting cells and to degrade neurotransmitters at synaptic junctions. Is also implicated as a regulator of IL-8 bioavailability in the endometrium, and therefore may contribute to the regulation of angiogenesis. Is used as a marker for acute myeloid leukemia and plays a role in tumor invasion. In case of human coronavirus 229E (HCoV-229E) infection, serves as receptor for HCoV-229E spike glycoprotein. Mediates as well human cytomegalovirus (HCMV) infection.

Enzyme or complex: Aminopeptidase N (ANPEP, UniProt P15144)